Pathway figure: Diagram of the Ras/Raf/MEK/ERK pathway, showing the possible distinct functions for ERK1 and ERK2
Paper: Distinct functions for ERKs?. Alison C Lloyd. J Biol. 2006;5(5):13-13. PMC1781519, F1

Caption: A diagram of the Ras/Raf/MEK/ERK pathway, showing the possible distinct functions for ERK1 and ERK2. A, B and C represent hypothetical downstream effectors. Proliferation and Ras-induced transformation require ERK2 but not ERK1. ERK1 appears to act antagonistically to ERK2 to compete for MEK, resulting in a dampening of ERK2 signaling. It is currently not known whether ERK1 and ERK2 have different substrates.
